# Epithelioid hemangioendothelioma
Organism: Homo sapiens
Source: DisGeNet, disease

Members (5):
CAMTA1, IFNA2, TFE3, WWTR1, YAP1